Candidate Homo sapiens genes, from OCR of the figure and alias matching: PTEN, PDK1, BAD, BAX, GSK3B, FAS

Caption: The cell signaling pathways involved in ischemic postconditioning. Reactive oxygen species (ROS) eruption after reperfusion causes dysfunction of the Akt cell signaling pathway, increases sσPKC activity while decreases εPKC activity. ROS also activates JNK and ERK activity. Furthermore, the PI3K/Akt inhibition directly results in dephosphorylation of GSK3β and Bad, and indirectly causes cytochrome c release from the mitochondria and caspases activity. Akt inhibition also results in activation of the transcription factor, FKHR (FOXO1), which increases Fas ligand and Bim expression. ROS, reactive oxygen species; Cyto C, cytochrome c; Cas-3, caspase-3; GSK 3 b, glycogen synthase kinase 3b; PI3K, phosphoinositide 3-kinase; PKC, protein kinase C; P-Akt, phosphorylated Akt; P-PTEN, phosphorylated phosphatase and tensin homolog deleted on chromosome 10; P-PDK1, phosphorylated phosphoinositide-dependent protein kinase-1; JNK, c-Jun N-terminal kinases; ERK, extracellular signal-regulated kinases; KATP channels, ATP-sensitive potassium channels.
Paper: From Rapid to Delayed and Remote Postconditioning: the Evolving Concept of Ischemic Postconditioning in Brain Ischemia. Heng Zhao, et al. Curr Drug Targets. ;13(2):173-187. PMC3346695, F2
Pathway figure: Cell signaling pathways involved in ischemic postconditioning
